# Aluminum chloride (USP)
KEGG drug D02845
Also called: Aluminium chloride hexahydrate; Lumicain (TN)

[Properties]
Formula: AlCl3. 6H2O
Exact mass: 239.9515
Mol weight: 241.4322

[Efficacy]
Astringent (topical)

[Classification]
Anatomical Therapeutic Chemical (ATC) classification > D DERMATOLOGICALS > D10 ANTI-ACNE PREPARATIONS > D10A ANTI-ACNE PREPARATIONS FOR TOPICAL USE > D10AX Other anti-acne preparations for topical use > D10AX01 Aluminium chloride

[Comment]
ATC code: D10AX01
Product (mixture): D04881<JP>

[Cross-references]
CAS: 7784-13-6
PubChem: 17397002
NIKKAJI: J1.578.586A
